Curated chemical-gene interactions, Comparative Toxicogenomics Database
Organism: Rattus norvegicus

The compound binds to protein:
- Esr2 (PMID 19913605)

Interactions in context:
- [the compound co-treated with 4-hydroxycyclophosphamide] affects the expression of ALOX5 mRNA (PMID 25833159)
- [the compound co-treated with 4-hydroxycyclophosphamide] affects the expression of BDKRB2 mRNA (PMID 25833159)
- [the compound co-treated with 4-hydroxycyclophosphamide] affects the expression of CD40 mRNA (PMID 25833159)
- the compound inhibits the reaction [16 alpha-iodoestradiol binds to ESR2 protein] (PMID 9048584)
- the compound inhibits the reaction [Estradiol binds to ESR2 protein alternative form] (PMID 9492041)
- the compound binds to and results in decreased activity of ESRRG protein (PMID 23645310)
- the compound inhibits the reaction [bisphenol A binds to and results in increased activity of ESRRG protein] (PMID 23645310)
- [the compound co-treated with 4-hydroxycyclophosphamide] affects the expression of IL1R1 mRNA (PMID 25833159)
- [the compound co-treated with 4-hydroxycyclophosphamide] affects the expression of IL2RG mRNA (PMID 25833159)
- [the compound co-treated with 4-hydroxycyclophosphamide] affects the expression of KLK15 mRNA (PMID 25833159)
- the compound inhibits the reaction [[bisphenol A co-treated with Glutamic Acid] results in increased phosphorylation of MAPK1 protein] (PMID 30707916)
- [the compound co-treated with 4-hydroxycyclophosphamide] affects the expression of MAPK14 mRNA (PMID 25833159)
- the compound inhibits the reaction [[bisphenol A co-treated with Glutamic Acid] results in increased phosphorylation of MAPK3 protein] (PMID 30707916)

Effects on cell and tissue processes:
- the compound inhibits the reaction [4-hydroxycyclophosphamide results in increased apoptotic process], in Ovarian Follicle (PMID 25833159)
- the compound inhibits the reaction [bisphenol A promotes the reaction [Glutamic Acid results in increased calcium ion import]], in Hippocampus, Neurons, Cells, Cultured, Intracellular Space (PMID 30707916)
- the compound results in decreased cell population proliferation, in Uterus, Myocytes, Smooth Muscle, Cell Line, Tumor (PMID 7588234)
- the compound inhibits the reaction [bisphenol A results in increased long-term synaptic depression], in Hippocampus (PMID 23645310)
- the compound results in decreased membrane lipid catabolic process, in Heart, Microsomes (PMID 8494544)
- the compound promotes the reaction [[NGF protein co-treated with ESR1 protein] results in increased neuron projection development], in PC12 Cells (PMID 25048912)

Compound: afimoxifene (MeSH C016601)
